Compound: alpha-Amino-gamma-cyanobutanoate
KEGG compound C05717
Also called: 2-Amino-4-cyanobutanoic acid; 2-Amino-4-cyanobutanate; 3-Cyano-L-homoalanine; L-gamma-cyanohomoalanine

[Properties]
Formula: C5H8N2O2
Exact mass: 128.0586
Mol weight: 128.13

[Reactions]
(2S)-5-[(5'-Adenylyl)oxy]-5-imino-2-aminopentanoate <=> alpha-Amino-gamma-cyanobutanoate + AMP (R13609, EC 4.2.1.186)
ATP + L-Glutamine <=> AMP + Diphosphate + alpha-Amino-gamma-cyanobutanoate (R13610, EC 4.2.1.186)

[Classification]
Lipids > FA  Fatty acyls > FA01 Fatty Acids and Conjugates > FA0110 Amino fatty acids
Lipids > FA  Fatty acyls > FA01 Fatty Acids and Conjugates > FA0111 Cyano fatty acids

[Cross-references]
PubChem: 8023
ChEBI: 27578
LIPIDMAPS: LMFA01100038
NIKKAJI: J1.940.373D
